AviG2, O-methyltransferase (MITE MITE0000000; uniprot Q93KW1, genpept AAK83184.1)

Organism: Streptomyces viridochromogenes Tue57
Cluster: avilamycin A, avilamycin C (MIBiG BGC0000026)
Cofactors: SAM, FeS

Reaction 1: methylation. AviG2 is responsible for methylation of the hydroxyl group at position 6 of the D-mannose moiety.
  COc1c(Cl)c(O)c(Cl)c(C)c1C(=O)O[C@H]1[C@H](O)C[C@H](O[C@H]2[C@@H](O)CC3(O[C@@H]4[C@@H](C)O[C@@H](O[C@@H]5[C@@H](O)[C@H](O[C@H]6[C@H](O)[C@H](OC)[C@H](O[C@@H]7OC[C@@H]8O[C@]9(O[C@H]8[C@H]7OC(=O)C(C)C)O[C@H](C)[C@@](O)(C(C)=O)C7OCOC79)O[C@@H]6CO)O[C@H](C)[C@@H]5OC)C[C@@]4(C)O3)O[C@@H]2C)O[C@@H]1C => COC[C@H]1O[C@@H](O[C@@H]2OC[C@@H]3O[C@]4(O[C@H]3[C@H]2OC(=O)C(C)C)O[C@H](C)[C@@](O)(C(C)=O)C2OCOC24)[C@@H](OC)[C@@H](O)[C@@H]1O[C@@H]1O[C@H](C)[C@H](OC)[C@H](O[C@H]2C[C@@]3(C)OC4(C[C@H](O)[C@H](O[C@H]5C[C@@H](O)[C@H](OC(=O)c6c(C)c(Cl)c(O)c(Cl)c6OC)[C@@H](C)O5)[C@@H](C)O4)O[C@@H]3[C@@H](C)O2)[C@H]1O
  reaction SMARTS: [#6:1]-[#8:2]-[#6:3]1:[#6:12](-[#6:13](-[#8:15]/[#6@@:16]2-[#6@@:93](\[#6:94])-[#8:92]-[#6@@:20](\[#8:21]/[#6@@:22]3-[#6@@:90](\[#6:91])-[#8:89]-[#6:26]4(-[#8:88]-[#6@@:86]5(\[#6:87])-[#6@@:28](-[#6@:29](-[#8:31]-[#6@:32](-[#6:85]-5)/[#8:33]\[#6@:34]5-[#6@@:82](\[#8:83]-[#6:84])-[#6@@:80](\[#6:81])-[#8:79]-[#6@@:37](\[#8:38]/[#6@@:39]6-[#6@@:76](\[#6:77]-[#8:78])-[#8:75]-[#6@@:45](\[#8:46]\[#6@:47]7-[#6@:55](/[#8:56]-[#6:57](-[#6:59](-[#6:61])-[#6:60])=[#8:58])-[#6@:54]8-[#6@@:50](-[#8:51]\[#6@:52]9(-[#6:74]%10-[#6:70](-[#8:71]-[#6:72]-[#8:73]-%10)-[#6@@:65](-[#6:67](=[#8:69])-[#6:68])(\[#8:66])-[#6@@:63](\[#6:64])-[#8:62]-9)-[#8:53]/8)\[#6:49]-[#8:48]-7)-[#6@@:42](\[#8:43]-[#6:44])-[#6@:40]-6\[#8:41])-[#6@@:35]-5/[#8:36])/[#6:30])\[#8:27]-4)-[#6:25]-[#6@@:23]-3/[#8:24])-[#6:19]-[#6@:17]-2\[#8:18])=[#8:14]):[#6:10](-[#6:11]):[#6:8](-[Cl:9]):[#6:6](-[#8:7]):[#6:4]:1-[Cl:5]>>[#6]-[#8:78]-[#6:77]/[#6@@:76]1-[#6@@:39](\[#8:38]\[#6@:37]2-[#6@:35](/[#8:36])-[#6@@:34](\[#8:33]/[#6@@:32]3-[#8:31]-[#6@:29](/[#6:30])-[#6@@:28]4-[#6@@:86](-[#8:88]-[#6:26]5(-[#8:27]\4)-[#8:89]-[#6@:90](/[#6:91])-[#6@@:22](\[#8:21]/[#6@@:20]4-[#8:92]-[#6@:93](/[#6:94])-[#6@@:16](\[#8:15]-[#6:13](-[#6:12]6:[#6:3](-[#8:2]-[#6:1]):[#6:4](-[Cl:5]):[#6:6](-[#8:7]):[#6:8](-[Cl:9]):[#6:10]:6-[#6:11])=[#8:14])-[#6@:17](/[#8:18])-[#6:19]-4)-[#6@@:23](\[#8:24])-[#6:25]-5)(\[#6:87])-[#6:85]-3)-[#6@@:82](\[#8:83]-[#6:84])-[#6@@:80](\[#6:81])-[#8:79]-2)-[#6@:40](/[#8:41])-[#6@:42](/[#8:43]-[#6:44])-[#6@:45](/[#8:46]\[#6@:47]2-[#6@:55](/[#8:56]-[#6:57](-[#6:59](-[#6:61])-[#6:60])=[#8:58])-[#6@:54]3-[#6@@:50](-[#8:51]\[#6@:52]4(-[#6:74]5-[#6:70](-[#8:71]-[#6:72]-[#8:73]-5)-[#6@@:65](-[#6:67](=[#8:69])-[#6:68])(\[#8:66])-[#6@@:63](\[#6:64])-[#8:62]-4)-[#8:53]/3)\[#6:49]-[#8:48]-2)-[#8:75]-1
  evidence: Knock-out studies; doi:10.1016/j.chembiol.2004.08.016

References: doi:10.1016/j.chembiol.2004.08.016, doi:10.1016/S1074-5521(01)00040-0